# MAML1-RBP-Jkappa-Notch4 complex
Organism: Mus musculus
Source: CORUM 5.0

Subunits:
- Maml1
- Notch4
- Rbpj